Pathway figure: Protective Role of 4-Acetylarylquinolinol B in Different Pathological Processes
Paper: The Protective Role of 4-Acetylarylquinolinol B in Different Pathological Processes. Huijie Zhao, et al. Curr Issues Mol Biol. 2022 May;44(5):2362-2373. PMC9164036, F2

Caption: The proposed biosynthetic pathway of 4-acetylarylquinolinol B.
